Tiaramide (INN)
KEGG drug D08592

[Properties]
  Formula: C15H18ClN3O3S
  Exact mass: 355.0757
  Mol weight: 355.84

[Efficacy]
  Analgesic, Anti-inflammatory

[Interactions]
  DDI search

[Class]
  Anti-inflammatory
  DG01504  Nonsteroidal anti-inflammatory drug (NSAID)

[Classification]
  Drug groups > Anti-inflammatory > DG01504  Nonsteroidal anti-inflammatory drug (NSAID) > DG01298  Tiaramide

[Comment]
  Chemical structure group: DG01298
  Product (DG01298): D01341<JP>

[Cross-references]
  CAS: 32527-55-2
  PubChem: 96025276
  LigandBox: D08592
  NIKKAJI: J20.156A
